Faf2 (MGI:MGI:1923827)
GO-CAM causal activity model. Organism: Mus musculus.

Annotated activities:
- Faf2 has lipase binding [sequence orthology: GO_REF:0000008]
- Faf2 has lipase inhibitor activity [sequence orthology: GO_REF:0000008]
- Faf2 acts causally upstream of or within lipid droplet organization [sequence orthology: GO_REF:0000008]
Other statements:
- Faf2 (located in endoplasmic reticulum) [sequence orthology: GO_REF:0000008]
- Faf2 (located in lipid droplet) [sequence orthology: GO_REF:0000008]